Reaction: NAD+ + L-erythro-4-Hydroxyglutamate <-> NADH + H+ + H2O + L-4-Hydroxyglutamate semialdehyde (SABIO-RK)